# Verruculotoxin
KEGG compound C10624

[Properties]
- Formula: C15H20N2O
- Exact mass: 244.1576
- Mol weight: 244.33

[Cross-references]
- CAS: 56092-63-8
- PubChem: 12807
- KNApSAcK: C00002368
- NIKKAJI: J11.116C
